magnolol
Homo sapiens, Comparative Toxicogenomics Database, MeSH C005498

Magnolol results in decreased expression of protein:
- CCND1, MMP9, RELA, VEGFA, XIAP (PMID 31714653)

Magnolol results in increased activity of protein:
- CASP3, CASP9 (PMID 31714653)

Magnolol results in decreased phosphorylation of protein:
- MAPK1, MAPK3 (PMID 31714653)

Magnolol results in decreased activity of protein:
- UGT1A9 (PMID 26875642)

Interactions in context:
- magnolol binds to and results in decreased activity of CES1 protein (PMID 31170387)
- magnolol binds to and results in decreased activity of CES2 protein (PMID 31170387)
- magnolol binds to and results in increased activity of PPARG protein (PMID 20064974)

Effects on cell and tissue processes:
- magnolol results in decreased xenobiotic glucuronidation, in Microsomes, Liver (PMID 37797876)
- magnolol results in decreased xenobiotic glucuronidation, in Intestines, Microsomes (PMID 37797876)
- [magnolol results in decreased xenobiotic glucuronidation] which results in decreased glucuronidation of pectolinarigenin, in Microsomes, Liver (PMID 37797876)
- [magnolol results in decreased xenobiotic glucuronidation] which results in decreased glucuronidation of pectolinarigenin, in Intestines, Microsomes (PMID 37797876)
